PDGFRA (Homo sapiens): relations recorded in INOH
The pairs below are inferred automatically from reactions and complexes. Any citations are for those, not for the pair itself. Where INOH names a whole class, such as kinases, every member is listed, tested or not.

PDGFRA changes the state of AKT1 [PMID 1374684, 1381348, 2466336, 2833705, 7543144, 7624799 and 118 more]; AKT2 [PMID 1374684, 1381348, 2466336, 2833705, 7543144, 7624799 and 123 more]; AKT3 [PMID 1374684, 1381348, 2466336, 2833705, 7543144, 7624799 and 118 more].
PDGFRA controls phosphorylation of AKT1 [PMID 15996891, 16303314]; AKT2 [PMID 15996891, 16303314]; AKT3 [PMID 15996891, 16303314].